# Murray Valley encephalitis
KEGG disease H01536
Also called: Australian encephalitis
Category: Viral infectious disease

Murray Valley encephalitis, previously known as Australian encephalitis, is an infection of the central nervous system caused by Murray Valley encephalitis virus (MVEV), a flavivirus in the Flaviviridae family of +ssRNA viruses, and transmitted by Culex mosquitoes. MVEV was first isolated in 1951 in Australia.

Pathogens:
* Murray Valley encephalitis virus

Parent group:
* Mosquito-borne viral encephalitis

Classification:
* Human diseases in ICD-11 classification > 01 Certain infectious or parasitic diseases > Viral infections of the central nervous system > 1C88  Murray Valley encephalitis
* Genome-based classification of infectious diseases > Viral infections > Infections caused by +ssRNA viruses

Cross-references:
* ICD-11: 1C88

References:
* Knox J et al. Murray Valley encephalitis: a review of clinical features, diagnosis and treatment. Med J Aust 196:322-6 (2012) doi:10.5694/mja11.11026
* Cella E et al. Phylogeny of Murray Valley encephalitis virus in Australia and Papua New Guinea. Asian Pac J Trop Med 9:385-9 (2016) doi:10.1016/j.apjtm.2016.03.006
